Pathway figure: Proposed model for a role of BANK1 in tolerant patients
Paper: Connection of BANK1, Tolerance, Regulatory B cells, and Apoptosis: Perspectives of a Reductionist Investigation. Ludmilla Le Berre, et al. Front Immunol. 2021;12:589786. PMC8015775, F11
Text mining of the figure suggests these Homo sapiens genes: BCR, FAS, SYK, FADD, TRAF6, BLK, BID, DIABLO, BANK1

Caption: Proposed model for a role of BANK1 in tolerant patients. In B cells of TOL (left panel), BCR stimulation triggers the phosphorylation of adaptor molecule SYK which, then activated, phosphorylates BANK1. BANK1 binds B lymphoid kinase (BLK). This complex interacts with phosphorylated PLCγ2. This new complex is recruited by membrane PIP3s which are cleaved in DAG and IP3. IP3s fixe to IP3 Receptors and trigger intracellular Ca2+ release leading to a proapoptotic action. This apoptotic pathway, increased in TOL, could be involved in regulation of homeostasis of these cells and participated to tolerance phenomenon in regulating the survival of potential detrimental cells for the graft. In Bregs from HV (right panel), the BANK1/BLK/PLCγ2 complex is reduced, the intracellular Ca2+ is thus not released, this apoptotic pathway is not privileged, but the apoptosis is still increased in the cells. Other apoptotic pathways take over like TNFR/Fas pathways or the intrinsic pathway. This switch of apoptotic pathways in the Bregs may be a feature of differentiated cells, but could also play a role in the suppressive/regulation activity of Bregs.
